Data on one enzyme class from the literature (BRENDA)

Natural substrates and products:
- 2-hydroxy-3-oxo-hex-1-enyl phosphate + H2O -> 1,2-dihydroxy-3-oxo-1-hexene + phosphate; Klebsiella pneumoniae, Klebsiella pneumoniae CG253 [Myers 1993]
- 2-hydroxy-5-methylthio-pent-1-ene-3-one phosphate + H2O -> 1,2-dihydroxy-5-methylthio-pent-1-ene-3-one + phosphate; Bacillus subtilis [Ashida 2005]

Substrates and products:
- the phosphatase activity of the enzyme is highly specific, it shows no hydrolysis of phosphoenolpyruvate or 4-nitrophenyl phosphate; Klebsiella pneumoniae, Klebsiella pneumoniae CG253 [Myers 1993]
- 2-hydroxy-3-oxo-hex-1-enyl phosphate + H2O -> 1,2-dihydroxy-3-oxo-1-hexene + phosphate (product: product determination by NMR analysis. Conversion of 1,2-dihydroxy-3-keto-l-hexene to formate and 2-ketopentanoate occurs non-enzymatically); Klebsiella pneumoniae, Klebsiella pneumoniae CG253 [Myers 1993]

Metals and ions:
- Mg2+ (required); Klebsiella pneumoniae [Myers 1993]

Inhibitors (-):
- no inhibition by phosphate; Klebsiella pneumoniae [Myers 1993]

Specific activity:
- overall pathway activity, purified enzyme, pH 7.5, 30°C; Klebsiella pneumoniae [Myers 1993]

Function:
- metabolism (Klebsiella pneumoniae converts 2,3-dioxo-5-methylthio-1-phosphopentane to formate, 2-oxo-4-methylthiobutyrate, and 3-methylthiopropionate. 2,3-Dioxo-1-phosphohexane, the desthio analogue of the naturally occurring diketone, can serve as alternate substrate in the methionine salvage pathway); Klebsiella pneumoniae [Myers 1993]
- metabolism (the enzyme is involved in the methionine salvage pathway, overview); Bacillus subtilis [Ashida 2005]

Subunits:
- monomer (1 * 28300, SDS-PAGE); Klebsiella pneumoniae [Myers 1993]

Molecular weight:
- 25500 Da (gel filtration); Klebsiella pneumoniae [Myers 1993]
- 28300 Da (1 * 28300, SDS-PAGE); Klebsiella pneumoniae [Myers 1993]

pH optimum:
- 7.5 (assay at); Klebsiella pneumoniae [Myers 1993]

Temperature optimum:
- 30 °C (assay at); Klebsiella pneumoniae [Myers 1993]

Cloning:
- overexpression in Klebsiella pneumoniae strain CG253 leading to 5-6fold increased activity compared to the parent strain; Klebsiella pneumoniae [Myers 1993]

Purification:
- native enzyme by fractionation with help of protamine suzlfate, ammonium sulfate, and P-60, followed by anion exchange and hydrophobic interaction chromatography; Klebsiella pneumoniae [Myers 1993]

Enzyme: EC 3.1.3.87: 2-hydroxy-3-keto-5-methylthiopentenyl-1-phosphate phosphatase.
KEGG pathways: Cysteine and methionine metabolism
BRENDA pathways: methionine metabolism
MetaCyc pathways: S-methyl-5-thio-alpha-D-ribose 1-phosphate degradation I
Protein:
- Klebsiella pneumoniae, Klebsiella pneumoniae CG253, Bacillus subtilis [Myers 1993, Ashida 2005]
Names used:
- HK-MTPenyl-1-P phosphatase; Bacillus subtilis [Ashida 2005]
- MtnX; Bacillus subtilis [Ashida 2005]

References:
[Myers 1993] Myers, R.W.; Wray, J.W.; Fish, S.; Abeles, R.H. Purification and characterization of an enzyme involved in oxidative carbon-carbon bond cleavage reactions in the methionine salvage pathway of Klebsiella pneumoniae (1993), J. Biol. Chem., 268, 24785-24791.
[Ashida 2005] Ashida, H.; Danchin, A.; Yokota, A. Was photosynthetic RuBisCO recruited by acquisitive evolution from RuBisCO-like proteins involved in sulfur metabolism? (2005), Res. Microbiol., 156, 611-618.